Chorismate biosynthesis in Verticillium dahliae (strain VdLs.17 / ATCC MYA-4575 / FGSC 10137) (Verticillium wilt)

Class: Metabolic intermediate biosynthesis

Sub-pathway: chorismate from D-erythrose 4-phosphate and phosphoenolpyruvate
Step 7 of 7: Chorismate synthase ARO2, gene ARO2, UniProt G2XBQ9, EC 1.5.1.38, 4.2.3.5
  5-O-(1-carboxyvinyl)-3-phosphoshikimate => chorismate + phosphate [RHEA:21020]
  FMN + NADPH + 2 H(+) => FMNH2 + NADP(+) [RHEA:21624]
  Function: Bifunctional chorismate synthase and flavin reductase that catalyzes the conversion of 5-enolpyruvylshikimate 3-phosphate (EPSP) to form chorismate, which is the last common intermediate in the synthesis of the three aromatic amino acids phenylalanine, tyrosine and tryptophan. Also acts as a flavin reductase (FR) able to generate reduced flavin mononucleotide in the presence of NADPH (By similarity). ARO2 and CPC1 coordinate metabolic homeostasis and stress adaptation to facilitate host colonization (PubMed:41472055). ARO2 provides essential metabolic support for fungal development and pathogenic structure formation, whereas CPC1 coordinates global gene expression and remodels metabolic networks to enhance adaptability in response to host-imposed stresses (PubMed:41472055).
  Evidence for the pathway: by similarity
